NRM1 (SGD:S000005292)
GO-CAM causal activity model. Organism: Saccharomyces cerevisiae S288C.

Annotated activities:
- NRM1 has DNA-binding transcription factor binding; input MBP1 [PMID 16916637]
- NRM1 acts in negative regulation of transcription by RNA polymerase II (part of G1/S transition of mitotic cell cycle) [PMID 16916637]
Other statements:
- NRM1 (located in cytoplasm) [PMID 14562095]
- NRM1 (located in nucleus) [PMID 14562095]
- NRM1 (part of MBF transcription complex) [PMID 16916637]